Atp6v0d2 (MGI:MGI:1924415)
Organism: Mus musculus
Type: Gene Ontology causal activity model

Other statements:
- Atp6v0d2 (located in early endosome (part of macrophage)) [PMID 9670047]